C1qb (MGI:MGI:88224)
Organism: Mus musculus
Type: Gene Ontology causal activity model

Annotated activities:
- C1qb has identical protein binding; input C1qb [physical interaction: PMID 10964938]
- C1qb acts causally upstream of or within inner ear development [direct assay: PMID 21795542]